CPVL (Homo sapiens): relations recorded in Comparative Toxicogenomics Database
Gene-to-gene relations here were derived automatically, often by joining two papers through a shared chemical. They need not mean that one gene acts on the other.

CPVL has its expression controlled by FGF2 [PMID 37664457]; NOG [PMID 27188386]; TGFB1 [PMID 30165855].
CPVL is affected by 17beta-estradiol [PMID 30165855]; 2,2',4,4'-Tetrabromodiphenyl ether [PMID 31675489]; 2,3,7,8-tetrachlorodibenzodioxine [PMID 17275934, 20106945, 21632981]; N(alpha)-methyl-L-tryptophan [PMID 31054353]; N-Nitrosopyrrolidine [PMID 32234424]; O-methyleugenol [PMID 32234424]; aflatoxin B1 [PMID 32234424]; benzo[a]pyrene [PMID 20106945, 22316170, 27901495, 30157460, 32234424]; bis(2-ethylhexyl) phthalate [PMID 31163220]; bisphenol A [PMID 21786754, 28505145, 30903817, 31601247, 31675489, 37567409]; butan-1-ol [PMID 29432896]; cisplatin [PMID 27392435]; copper(II) sulfate [PMID 19549813]; crocidolite asbestos [PMID 29523930]; cyclosporin A [PMID 25562108, 27989131]; dicrotophos [PMID 28302478]; dorsomorphin [PMID 27188386]; doxorubicin [PMID 29803840]; entinostat [PMID 27188386]; fulvestrant [PMID 31601247]; lipopolysaccharide [PMID 18192897]; methylmercury chloride [PMID 23103053, 28001369]; nickel sulfate [PMID 22714537]; paracetamol [PMID 22230336]; phenylmercury acetate [PMID 26272509, 27188386].
CPVL is affected by quercetin [PMID 21632981]; sodium arsenite [PMID 12727804, 29361514]; trichostatin A [PMID 24935251, 26272509, 27188386]; valproic acid [PMID 19101580, 23179753, 24383497, 24935251, 25192806, 25979313 and 4 more]; vanadyl sulfate [PMID 16330358]; vorinostat [PMID 27188386]; zoledronic acid [PMID 24714768].